# TauR regulon

Organism: Burkholderia sp. 383
Source: RegPrecise 3
Regulator type: Transcription factor
Size: 8 genes in 3 operons
Method: comparative genomics reconstruction; positions are relative to the first gene's start codon

Regulated operons:
Operon tauX-xsc-pta-tauE
  Site: CTGGCCCAAG-(13)-CTGGCGCTAC at -127 (score 9.5)
  tauX (Bcep18194_B1992): Putative small subunit of taurine dehydrogenase
  xsc (Bcep18194_B1993): Sulfoacetaldehyde acetyltransferase (EC 2.3.3.15)
  pta (Bcep18194_B1994): Phosphate acetyltransferase (EC 2.3.1.8)
  tauE (Bcep18194_B1995): Sulfite exporter
Operon rimI-phnY
  Site: GTGGACTCAA-(13)-CTGGCACTAC at -166 (score 8.2)
  rimI (Bcep18194_B1989): GCN5-related N-acetyltransferase
  phnY (Bcep18194_B1988): phosphonoacetaldehyde dehydrogenase
Operon tauY-gabP
  Site: CTGGTCCAAG-(13)-CTGGCCCTAC at -251 (score 9.5)
  tauY (Bcep18194_B2003): Taurine dehydrogenase, large subunit
  gabP (Bcep18194_B2002): Gamma-aminobutyrate permease

Biological process: Taurine utilization
Effector: Taurine
Regulator family: GntR/MocR
Regulator locus tag: Bcep18194_B1990
Regulog: TauR - Burkholderia
